Data on one enzyme class from the literature (BRENDA)
Reaction: glyoxylate + CoA + NADP+ = oxalyl-CoA + NADPH + H+
Natural substrates and products in Cupriavidus oxalaticus: glyoxylate + CoA + NADP+ <=> oxalyl-CoA + NADPH [Quayle 1966, Quayle 1961]
Cofactors in Cupriavidus oxalaticus: CoA (may be replaced by pantetheine, N-acetylcysteamine reacts very slowly in place of CoA) [Quayle 1966]; NADP+ (specific for) [Quayle 1966, Quayle 1961]; CoA (specific for) [Quayle 1961]
Inhibitors (-) in Cupriavidus oxalaticus: Tris buffer [Quayle 1966, Quayle 1961]
Specific activity in Cupriavidus oxalaticus: 4.2 µmol/min/mg [Quayle 1966, Quayle 1961]; 7.2 µmol/min/mg [Quayle 1966, Quayle 1961]
pH optimum in Cupriavidus oxalaticus: 8.6 (glyoxylate + CoA + NADP+) [Quayle 1966, Quayle 1961]
Storage in Cupriavidus oxalaticus: -15°C, several weeks [Quayle 1966]; 0°C, 70% loss of activity, 24 h [Quayle 1966]
Purification in Cupriavidus oxalaticus: using protamine sulfate treatment, ammonium sulfate precipitation and dialysis, alumina C-gamma adsorption, concentration of the enzyme by ammonium sulfate precipitation followed by dialysis and ion exchange chromatography on DEAE-cellulose [Quayle 1966, Quayle 1961]
Natural substrates and products in Pseudomonas sp.: glyoxylate + CoA + NADP+ <=> oxalyl-CoA + NADPH [Chandra 1975, Quayle 1966, Quayle 1961]
Cofactors in Pseudomonas sp.: CoA [Chandra 1975, Quayle 1966, Quayle 1961]; NADP+ [Chandra 1975, Quayle 1966, Quayle 1961]
Specific activity in Pseudomonas sp.: 0.015 µmol/min/mg (Pseudomonas AM1 var. 470, grown on oxalate) [Chandra 1975]; 0.024 µmol/min/mg (Pseudomonas MOx, grown on oxalate) [Chandra 1975]; 0.214 µmol/min/mg (Pseudomonas KOx, grown on oxalate) [Chandra 1975]
Natural substrates and products in Pseudomonas fluorescens: glyoxylate + CoA + NADP+ <=> oxalyl-CoA + NADPH + H+ [Singh 2009]; modified TCA cycle with diminished efficacy in NADH production and decreased CO2-evolving capacity, orchestrates the synthesis of oxalate, NADPH and ATP, ingredients pivotal to the survival in an aluminium environment [Singh 2009]
Cofactors in Pseudomonas fluorescens: NADP+ [Singh 2009]
Metals and ions in Pseudomonas fluorescens: Al3+ (modulation of AGODH activity, exposure of the Al-challenged cells to a control medium results in a dramatic decrease in the activity of AGODH, in contrast, control cells incubated in an Al-enriched medium display an intense activity band, AGODH may be pivotal to the adaptation of Pseudomonas fluorescens to aluminium toxicity) [Singh 2009]
Specific activity in Pseudomonas fluorescens: upregulation of acylating glyoxylate dehydrogenase leads to an enhanced synthesis of oxalate, a dicarboxylic acid involved in the immobilization of aluminum, exposure of the Al-challenged cells to a control medium results in a dramatic decrease in the activity of AGODH, in contrast, control cells incubated in an Al-enriched medium display an intense activity band [Singh 2009]
Natural substrates and products in Aspergillus ochraceus: glyoxylate + CoA + NADP+ <=> oxalyl-CoA + NADPH (the enzyme is related to the glyoxylate cycle, which plays an important role in sclerotia formation in the fungus) [Paster 1983]
Substrates and products in Aspergillus ochraceus: glyoxylate + CoA + NADP+ <=> oxalyl-CoA + NADPH [Paster 1983]
Cofactors in Aspergillus ochraceus: CoA [Paster 1983]; NADP+ [Paster 1983]
Inhibitors (-) in Aspergillus ochraceus: CO2 [Paster 1983]; L-methionine [Paster 1983]
Natural substrates and products in Mangifera indica: glyoxylate + CoA + NADP+ <=> oxalyl-CoA + NADPH (on ripening of mango fruit the levels of the enzyme show a considerable increase) [Baqui 1977]
Substrates and products in Mangifera indica: glyoxylate + CoA + NADP+ <=> oxalyl-CoA + NADPH [Baqui 1977]
Cofactors in Mangifera indica: CoA [Baqui 1977]; NADP+ [Baqui 1977]
Natural substrates and products in Alcaligenes sp.: glyoxylate + CoA + NADP+ <=> oxalyl-CoA + NADPH [Chandra 1975]
Cofactors in Alcaligenes sp.: CoA [Chandra 1975]; NADP+ [Chandra 1975]
Specific activity in Alcaligenes sp.: 0.144 µmol/min/mg (grown on oxalate) [Chandra 1975]
Natural substrates and products in Methylorubrum extorquens: glyoxylate + CoA + NADP+ <=> oxalyl-CoA + NADPH [Schneider 2012]
Natural substrates and products in Methylorubrum extorquens ATCC 14718 / DSM 1338 / JCM 2805 / NCIMB 9133 / AM1: glyoxylate + CoA + NADP+ <=> oxalyl-CoA + NADPH [Schneider 2012]

Enzyme: EC 1.2.1.17: glyoxylate dehydrogenase (acylating).
Class: Oxidoreductases > Acting on the aldehyde or oxo group of donors > With NAD+ or NADP+ as acceptor
Synonyms: acylating glyoxylate dehydrogenase, AGODH, glyoxylate-NADP+ oxidoreductase, oxalyl-CoA reductase
KEGG pathways: Glyoxylate and dicarboxylate metabolism
MetaCyc pathways: oxalate degradation III
Protein in Cupriavidus oxalaticus: studied in [Quayle 1966, Quayle 1961]
Protein in Pseudomonas sp.: Pseudomonas KOx, Pseudomonas Mox and Pseudomonas AM1 [Chandra 1975]; studied in [Quayle 1966, Quayle 1961]
Protein in Pseudomonas fluorescens: studied in [Singh 2009]
Names used in Pseudomonas fluorescens: acylating glyoxylate dehydrogenase [Singh 2009]; AGODH [Singh 2009]
Protein in Aspergillus ochraceus: studied in [Paster 1983]
Protein in Mangifera indica: mango [Baqui 1977]
Protein in Alcaligenes sp.: studied in [Chandra 1975]
Protein in Methylorubrum extorquens: studied in [Schneider 2012]
Names used in Methylorubrum extorquens: glyoxylate-NADP+ oxidoreductase [Schneider 2012]; oxalyl-CoA reductase [Schneider 2012]
Protein in Methylorubrum extorquens ATCC 14718 / DSM 1338 / JCM 2805 / NCIMB 9133 / AM1: studied in [Schneider 2012]
Names used in unnamed organism: oxalyl-CoA reductase [Chandra 1975, Quayle 1966]

References:
[Paster 1983] Paster, N.; Chet, I. The possible role of some enzymes in sclerotia formation in Aspergillus ochraceus (1983), Can. J. Microbiol., 29, 718-723.
[Baqui 1977] Baqui, S.M.; Mattoo, A.K.; Modi, V.V. Glyoxylate metabolism and fatty acid oxidation in mango fruit during development and ripening (1977), Phytochemistry, 16, 51-54.
[Chandra 1975] Chandra, T.S.; Shetna, Y.I. Oxalate and formate metabolism in Alcaligenes and Pseudomonas species (1975), Antonie van Leeuwenhoek, 41, 465-477.
[Quayle 1966] Quayle, J.R. Glyoxylate dehydrogenase (1966), Methods Enzymol., 9, 342-346.
[Quayle 1961] Quayle, J.R.; Taylor, G.A. Carbon assimilation by Pseudomonas oxalaticus (OX1) (1961), Biochem. J., 78, 611-615.
[Singh 2009] Singh, R.; Lemire, J.; Mailloux, R.J.; Chenier, D.; Hamel, R.; Appanna, V.D. An ATP and oxalate generating variant tricarboxylic acid cycle counters aluminum toxicity in pseudomonas fluorescens (2009), PLoS ONE, 4, e7344.
[Schneider 2012] Schneider, K.; Skovran, E.; Vorholt, J.A. Oxalyl-coenzyme A reduction to glyoxylate is the preferred route of oxalate assimilation in Methylobacterium extorquens AM1 (2012), J. Bacteriol., 194, 3144-3155.